Carboxylesterase 5A (gene CES5A, UniProt Q6NT32, HMDBP10105, locus 16q12.2); also called Carboxylesterase-like urinary excreted protein homolog, Cauxin

Organism: Homo sapiens
Type: enzyme
EC: 3.1.1.1
Location: Secreted
General function: Lipid transport and metabolism
Specific function: Involved in the detoxification of xenobiotics and in the activation of ester and amide prodrugs (By similarity).
Domains: COesterase (PF00135)

Reactions:
A carboxylic ester + Water = an alcohol + a carboxylate (experimental data)

Associated metabolites:
Benzoic acid; Carbon dioxide; Water; Ecgonine methyl ester; Propyl alcohol; 1-Butanol; Isobutanol; 1-Pentanol; 1-Hexanol; Isopropyl alcohol; Tridecanoic acid; Myristic acid; Palmitic acid; Heptadecanoyl CoA; Stearic acid; Arachidonic acid; Arachidic acid; Heptadecanoic acid; Pentadecanoic acid

Gene Ontology:
Cellular component: extracellular region
Molecular function: methyl salicylate esterase activity; methyl jasmonate esterase activity; methyl indole-3-acetate esterase activity; carboxylesterase activity; retinyl-palmitate esterase activity

References:
PMID 14702039, PMID 15489334